Ortholog: multidrug efflux pump
KEGG ortholog K18142
Symbol: acrF

Modules:
Multidrug resistance, efflux pump AcrEF-TolC (M00696)

Functional classification:
KEGG Orthology (KO) > Brite Hierarchies > Protein families: signaling and cellular processes > Transporters
KEGG Orthology (KO) > Brite Hierarchies > Protein families: signaling and cellular processes > Antimicrobial resistance genes
Transporters > Other transporters > Electrochemical potential-driven transporters
Antimicrobial resistance genes > Gene sets > Multipdrug resistance modules > Multidrug resistance, efflux pump AcrEF-TolC

Genes in model organisms:
Escherichia coli K-12 MG1655: acrF

Cross-references:
COG: COG0841
TC: 2.A.6.2

References:
Kobayashi K et al. Suppression of hypersensitivity of Escherichia coli acrB mutant to organic solvents by integrational activation of the acrEF operon with the IS1 or IS2 element. J Bacteriol 183:2646-53 (2001) doi:10.1128/JB.183.8.2646-2653.2001
